BRWD1: innate immunity interactions
Curated in InnateDB. Organism: Homo sapiens.

- APP interacts with BRWD1 (physical association). protein array, PMID 21832049